Nuclear genes with apicoplast signal sequences

Organism: Plasmodium falciparum 3D7
Source: Malaria Parasite Metabolic Pathways (MPMP)

Category: Physiology > Apicoplast functions

Roles in the map and the genes that fill them:
- PF3D7_0203900: 5'-3' exonuclease, putative
- PF3D7_1106300
- PF3D7_1129500: A/G-specific adenine glycosylase, putative
- PF3D7_0305600
- PF3D7_0504200: ATP-dependent RNA helicase ddx27, putative
- PF3D7_0504400: ATP-dependent helicase, putative
- PF3D7_1313400
- PF3D7_1223300: DNA gyrase subunit A
- PF3D7_1239500
- PF3D7_1304100: DNA ligase I
- PF3D7_1449400: crossover junction endonuclease MUS81, putative
- PF3D7_1307600: DNA-directed RNA polymerase subunit alpha, putative
- PF3D7_1472700: DNA-directed RNA polymerase, alpha subunit, putative
- PF3D7_1037600: TFIIH basal transcription factor complex helicase XBP subunit, putative
- PF3D7_0727300: DNA (cytosine-5)-methyltransferase
- PF3D7_0219500: pseudouridine synthase, putative
- PF3D7_0914000: pseudouridylate synthase, putative
- PF3D7_1228500
- PF3D7_0918800: dihydrouridine synthase, putative
- PF3D7_0508800
- PF3D7_1249900: ribosomal RNA small subunit methyltransferase a2, putative
- PF3D7_0112000
- PF3D7_0508500
- PF3D7_0914300: met-10+ like protein, putative
- PF3D7_1242200: queuine tRNA-ribosyltransferase, putative
- PF3D7_1319300: tRNA (guanine(26)-n(2))-dimethyltransferase, putative
- PF3D7_0218300
- PF3D7_1120500: tRNA nucleotidyltransferase, putative
- PF3D7_1332600: DNA-(apurinic or apyrimidinic site) lyase 1
- PF3D7_1411400: plastid replication-repair enzyme
- PF3D7_0904700: bacterial histone-like protein
- PF3D7_1247000: F-box only protein 9 homolog, putative
- PF3D7_1329700: apicoplast calcium binding protein 1
- PF3D7_1105400: 40S ribosomal protein S4, putative
- PF3D7_0932600
- PF3D7_1413400: 30S ribosomal protein S9, putative
- PF3D7_1460900: ribosomal protein S10, apicoplast, putative
- PF3D7_1137500: ribosomal protein s14, apicoplast, putative
- PF3D7_1106100: ribosomal protein s15, apicoplast, putative
- PF3D7_1421200: 40S ribosomal protein S25
- PF3D7_1210000: 50S ribosomal protein L1, apicoplast, putative
- PF3D7_1132700: 50s ribosomal protein l2, putative
- PF3D7_0918200
- PF3D7_0212200
- PF3D7_0413800
- PF3D7_0524600: 50S ribosomal protein L12, apicoplast, putative
- PF3D7_1431700: 60S ribosomal protein L14, putative
- PF3D7_1429100: ribosomal protein l15, apicoplast, putative
- PF3D7_0522500: 50S ribosomal protein L17, apicoplast, putative
- PF3D7_0613400: 50s ribosomal protein l18, apicoplast, putative
- PF3D7_0827500: ribosomal protein l21, apicoplast, putative
- PF3D7_1467400: 50S ribosomal protein L22, apicoplast, putative
- PF3D7_1034200: ribosomal protein l27, putative
- PF3D7_0503000: 50S ribosomal protein L28, apicoplast, putative
- PF3D7_1208000: ribosomal protein L29, apicoplast, putative
- PF3D7_0907800
- PF3D7_1469000
- PF3D7_0305000: elongation factor Ts
- PF3D7_0602400: elongation factor G
- PF3D7_0704900: peptide chain release factor 2
- PF3D7_1428600: peptide chain release factor 1
- PF3D7_0208600
- PF3D7_0907900: peptide deformylase
- PF3D7_1367700: alanine--tRNA ligase
- PF3D7_1218600: arginine-tRNA ligase; arginyl-tRNA synthetase
- PF3D7_0913900: arginine--tRNA ligase, putative
- PF3D7_0509600
- PF3D7_0514300: aspartate--tRNA ligase, putative
- PF3D7_1015200: cysteine--tRNA ligase, putative
- PF3D7_1357200: glutamate--tRNA ligase
- PF3D7_0416100: glutamyl-tRNA(Gln) amidotransferase subunit A
- PF3D7_1420400: glycine--tRNA ligase
- PF3D7_1225100
- PF3D7_0934000: histidine--tRNA ligase, putative
- PF3D7_0828200
- PF3D7_1416800: lysine--tRNA ligase, putative
- PF3D7_1313200: methionyl-tRNA formyltransferase, putative
- PF3D7_1232000: phenylalanine--tRNA ligase
- PF3D7_0925300: proline--tRNA ligase, putative
- PF3D7_0717700: serine--tRNA ligase, putative
- PF3D7_1216000: serine--tRNA ligase, putative
- PF3D7_1126000: threonine--tRNA ligase
- PF3D7_1207600: tRNA dimethylallyltransferase, putative
- PF3D7_1005000: methionine--tRNA ligase, putative
- PF3D7_1018000: tRNA pseudouridine synthase, putative
- PF3D7_1336900
- PF3D7_1251700: tryptophanyl-tRNA synthetase, putative tryptophan--tRNA ligase, putative
- PF3D7_1117500: tyrosine--tRNA ligase
- PF3D7_0311200
- PF3D7_0825200: translation initiation factor IF-3
- PF3D7_0407200
- PF3D7_1020700: histone acetyltransferase, putative
- PF3D7_1467300: 1-deoxy-D-xylulose 5-phosphate reductoisomerase
- PF3D7_1337200: 1-deoxy-D-xylulose 5-phosphate synthase
- PF3D7_0209300
- PF3D7_0503100: 4-diphosphocytidyl-2-C-methyl-D-erythritol kinase, putative
- PF3D7_1022800: 4-hydroxy-3-methylbut-2-en-1-yl diphosphate synthase (ferredoxin), putative
- PF3D7_0104400
- PF3D7_0922900: 3-oxoacyl-[acyl-carrier-protein] reductase
- PF3D7_0626300: 3-oxoacyl-acyl-carrier protein synthase I/II
- PF3D7_0208500
- PF3D7_0215000: acyl-CoA synthetase
- PF3D7_0215300: acyl-CoA synthetase
- PF3D7_1200700
- PF3D7_1323000: beta-hydroxyacyl-ACP dehydratase
- PF3D7_0211400: beta-ketoacyl-ACP synthase III oxoacyl-ACP synthase FABH
- PF3D7_1469600: acetyl-coa carboxylase
- PF3D7_1443700: dephospho-CoA kinase
- PF3D7_0930500: diacylglycerol kinase, putative
- PF3D7_1020800: dihydrolipoamide acyltransferase component E2
- PF3D7_0615100: enoyl-acyl carrier reductase
- PF3D7_1318200: glycerol-3-phosphate 1-O-acyltransferase, putative
- PF3D7_0420200: holo-[acyl-carrier-protein] synthase, putative
- PF3D7_1366800: phosphatidylserine synthase, putative
- PF3D7_0815900: dihydrolipoyl dehydrogenase, apicoplast
- PF3D7_1344600: lipoyl synthase
- PF3D7_1312000: malonyl CoA-acyl carrier protein transacylase precursor
- PF3D7_0731600: acyl-CoA synthetase
- PF3D7_1217300: GTP-binding protein ENGA
- PF3D7_0422000: steroid dehydrogenase, putative
- PF3D7_1358000: patatin-like phospholipase, putative
- PF3D7_0924000: patatin-like phospholipase, putative
- PF3D7_0914200: phospholipid or glycerol acyltransferase, putative
- PF3D7_0805600
- PF3D7_0511200
- PF3D7_1446400: pyruvate dehydrogenase E1 component subunit beta
- PF3D7_1124500: pyruvate dehydrogenase E1 component subunit alpha
- PF3D7_1430700: NADP-specific glutamate dehydrogenase
- PF3D7_1037100: pyruvate kinase 2, pyrkii
- PF3D7_0318800: triosephosphate isomerase, putative
- PF3D7_0305800: P-loop containing nucleoside triphosphate hydrolase, putative
- PF3D7_0302600: ABC transporter B family member 4, putative, ABCB4
- PF3D7_1352100: ABC transporter B family member 6, putative, ABCB6
- PF3D7_0813700: ABC transporter F family member 1, putative, ABCF1
- PF3D7_0516100
- PF3D7_0504000: cation transporting P-ATPase, ATPase3
- PF3D7_0727800: cation transporting ATPase, putative
- PF3D7_0530200: phosphoenolpyruvate/phosphate translocator, PPT
- PF3D7_1145500
- PF3D7_0508300
- PF3D7_1439000: copper transporter, CTR1
- PF3D7_0729200: 1-cys peroxiredoxin
- PF3D7_1212000: glutathione peroxidase-like thioredoxin peroxidase
- PF3D7_1104400
- PF3D7_0604700: glyoxalase I-like protein gilp
- PF3D7_1453500: NAD(P) transhydrogenase, putative, nth
- PF3D7_1364600: aldehyde reductase, putative
- PF3D7_0623500: superoxide dismutase [Fe]
- PF3D7_0724400: mitochondrial import inner membrane translocase subunit TIM14, putative
- PF3D7_1143200: DnaJ protein, putative
- PF3D7_1232100: 60 kDa chaperonin
- PF3D7_1333000: 20 kDa chaperonin
- PF3D7_1116800
- PF3D7_1108700: heat shock protein 40, type ii
- PF3D7_0220100: DnaJ protein, putative
- PF3D7_1443900: heat shock protein 90, putative
- PF3D7_1241900: tetratricopeptide repeat protein, putative
- PF3D7_0716600
- PF3D7_0727200: cysteine desulfurase ISCS
- PF3D7_0921400: NifU-like scaffold protein
- PF3D7_1103400: sulfur cluster assembly protein SufD
- PF3D7_1413500
- PF3D7_0206100: cysteine desulfuration protein SufE
- PF3D7_1318100: ferredoxin, putative
- PF3D7_0623200: ferredoxin--NADP reductase
- PF3D7_1311000: protein ISD11, putative
- PF3D7_0910800: cytosolic Fe-S cluster assembly factor NBP35, putative
- PF3D7_1440300: delta-aminolevulinic acid dehydratase porphobilinogen synthase, HemB
- PF3D7_1209600: porphobilinogen deaminase
- PF3D7_0607300: uroporphyrinogen III decarboxylase
- PF3D7_1350700: N6-adenine-specific methylase, putative
- PF3D7_1323500
- PF3D7_1436800: ATP-dependent Clp protease proteolytic subunit
- PF3D7_0307400
- PF3D7_1406600: ATP-dependent Clp protease regulatory subunit Clpc, putative
- PF3D7_1320100: ATP-dependent Clp protease adaptor protein ClpS, putative
- PF3D7_0816600: chaperone protein ClpB1
- PF3D7_1236800: protein-s-isoprenylcysteine o-methyltransferase
- PF3D7_1446200: M17 leucyl aminopeptidase
- PF3D7_1311800: M1-family alanyl aminopeptidase
- PF3D7_1440200: stromal-processing peptidase, putative
- PF3D7_0804400: methionine aminopeptidase 1c, putative
- PF3D7_1454400: aminopeptidase P
- PF3D7_0404700: dipeptidyl aminopeptidase 3
- PF3D7_0913500: apicoplast-minus ipp-rescued 4
- PF3D7_1116700: dipeptidyl aminopeptidase 1 cathepsin C, homolog
- PF3D7_1031400
- PF3D7_1145200: serine/threonine protein kinase, putative
- PF3D7_1469200: shewanella-like protein phosphatase 1, putative
- PF3D7_1455100: protein tyrosine phosphatase, putative
- PF3D7_1236700: S-adenosyl-methyltransferase, putative
- PF3D7_1415700: serine palmitoyltransferase, putative
- PF3D7_1365400: adenylyltransferase and sulfurtransferase uba4, putative
- PF3D7_1345500
- PF3D7_1333200: ubiquitin-activating enzyme
- PF3D7_0815700: apicoplast ubiquitin-like protein aubl
- PF3D7_0932500: palmitoyltransferase, putative
- PF3D7_0718300: cysteine repeat modular protein 2
- PF3D7_1025100: glutamine--fructose-6-phosphate aminotransferase [isomerizing], putative
- PF3D7_1411600: GTP-binding protein protein obg1
- PF3D7_0307800
- PF3D7_1338900: serine/threonine protein kinase, putative
- PF3D7_0111500: UMP-CMP kinase, putative
- PF3D7_1344800: aspartate carbamoyltransferase
- PF3D7_1333300: transmembrane emp24 domain-containing protein, putative
- PF3D7_0711000: AAA family ATPase, CDC48 subfamily
- PF3D7_0800500: PIR protein rifin
- PF3D7_1000300
- PF3D7_1000600: rifin PIR protein
- PF3D7_1040100: rifin
- PF3D7_1479800: rifin
- PF3D7_0401600
- PF3D7_1100400: rifin
- PF3D7_0300800: rifin PIR protein
- PF3D7_0200600
- PF3D7_0201000: rifin PIR protein
- PF3D7_0413200: PIR protein rifin
- PF3D7_0532900: PIR protein rifin
- PF3D7_0617700: rifin PIR protein
- PF3D7_0631800: rifin
- PF3D7_0632100: rifin
- PF3D7_0300900
- PF3D7_1101400
- PF3D7_0632600
- PF3D7_1300900: PIR protein stevor
- PF3D7_0732000: PIR protein stevor
- PF3D7_0115400: stevor PIR protein
- PF3D7_0425500: PIR protein stevor
- PF3D7_0402600
- PF3D7_1254100
- PF3D7_0617600: PIR protein stevor
- PF3D7_0200400: stevor PIR protein
- PF3D7_0222800: PIR protein stevor
- PF3D7_1149900: stevor PIR protein
- PF3D7_0500600
- PF3D7_1100700
- PF3D7_0114600
- PF3D7_0221400: PIR protein stevor
- PF3D7_1431800: apyrase
- PF3D7_1001500: early transcribed membrane protein 10., ETRAMP10.1
- PF3D7_1102700: early transcribed membrane protein 11.1
- PF3D7_1102800: early transcribed membrane protein 11.2
- PF3D7_0201900: erythrocyte membrane protein 3
- PF3D7_1470800: conserved Plasmodium protein, unknown function
- PF3D7_1252400
- PF3D7_0304600: circumsporozoite (CS) protein
- PF3D7_1121600: parasitophorous vacuole membrane antigen QF 116 exported protein 1 circumsporozoite-related antigen
- PF3D7_1035300: glutamate-rich protein GLURP
- PF3D7_1314500: transmembrane emp24 domain-containing protein, putative
- PF3D7_0206800: merozoite surface protein 2
- PF3D7_0207500: serine repeat antigen 6
- PF3D7_0209000: 6-cysteine protein p230
- PF3D7_0220000: liver stage antigen 3
- PF3D7_0532700
- PF3D7_0410700
- PF3D7_0414700: GTP-binding protein, putative
- PF3D7_0911700: GTP-binding protein, putative
- PF3D7_0918000: glideosome-associated protein 50 secreted acid phosphatase
- PF3D7_0919600: dolichyl-diphosphooligosaccharide--protein glycosyltransferase subunit wbp1, putative
- PF3D7_1201600: NIMA related kinase 3
- PF3D7_1244000: glucose inhibited division protein a homologue, putative
- PF3D7_1252200: chitinase
- PF3D7_0808200: plasmepsin X
- PF3D7_1033800: plasmepsin VII
- PF3D7_1407900: plasmepsin I
- PF3D7_1475300: COX11 cytochrome c oxidase assembly protein putative
- PF3D7_1115700: cysteine proteinase falcipain 2a falcipain 2
- PF3D7_1115300: falcipain 2' cysteine proteinase falcipain 2b
- PF3D7_1128700: GPI-anchor transamidase
- PF3D7_1408100: plasmepsin III histo-aspartic protease
- PF3D7_0104000
- PF3D7_1218000: thrombospondin-related apical membrane protein
- PF3D7_0319200: ccr4 domain-containing protein 4, putative
- PF3D7_0405900: apical sushi protein
- PF3D7_0408700: perforin-like protein 1
- PF3D7_0408900: tRNA N6-adenosine threonylcarbamoyltransferase
- PF3D7_0520800: conserved Plasmodium protein, unknown function
- PF3D7_0529000
- PF3D7_0903800: LCCL domain-containing protein
- PF3D7_1246800: signal recognition particle receptor subunit beta, putative
- PF3D7_1250100: osmiophilic body protein g377
- PF3D7_0516600: translation initiation factor IF-2 sporozoite surface antigen MB2
